A drug

Properties
- Formula: C21H26O5. H2O
- Exact mass: 376.1886
- Mol weight: 376.44

Efficacy
- Anti-inflammatory, Glucocorticoid receptor agonist

Diseases
- Atopic dermatitis
- Allergic rhinitis
- Bullous dermatitis herpetiformis
- Contact dermatitis
- Mycosis fungoides
- Pemphigus
- Severe erythema multiforme (Stevens-Johnson syndrome)
- Congenital adrenal hyperplasia
- Primary or secondary adrenocortical insufficiency
- Crohn's disease
- Ulcerative colitis
- Acquired (autoimmune) hemolytic anemia
- Diamond-Blackfan anemia
- Idiopathic thrombocytopenic purpura
- Pure red cell aplasia
- Multiple sclerosis
- Chronic obstructive pulmonary disease
- Allergic bronchopulmonary aspergillosis
- Asthma
- Pulmonary tuberculosis
- Hypersensitivity pneumonitis
- Idiopathic pulmonary fibrosis
- Pneumocystis carinii pneumonia
- Ankylosing spondylitis
- Dermatomyositis and polymyositis
- Polymyalgia rheumatica
- Psoriatic arthritis
- Relapsing polychondritis
- Rheumatoid arthritis
- Juvenile rheumatoid arthritis
- Sjogren's syndrome
- Systemic lupus erythematosus

Targets
- NR3C1 (GR)

Pathways of the targets
- Neuroactive ligand-receptor interaction (hsa04080)

Class
- Anti-inflammatory
- DG01955  Corticosteroid
- DG02068  Glucocorticoid

The drug described above: Prednisone (USP)
KEGG drug D00473
Also called: Prednisone monohydrate; Deltasone (TN); Meticorten (TN); Rayos (TN)

Products
- P- PACK PREDNISONE 20MG, 7- DAY TAPERING DOSE PACK (INTERSTELLAR PHARMACEUTICALS), PREDNISONE (A-S Medication Solutions), PREDNISONE (A-S Medication Solutions), PREDNISONE (A-S Medication Solutions), PREDNISONE (A-S Medication Solutions), PREDNISONE (A-S Medication Solutions), PREDNISONE (A-S Medication Solutions), PREDNISONE (A-S Medication Solutions), PREDNISONE (A-S Medication Solutions), PREDNISONE (A-S Medication Solutions), PREDNISONE (A-S Medication Solutions), PREDNISONE (A-S Medication Solutions), PREDNISONE (A-S Medication Solutions), PREDNISONE (A-S Medication Solutions), PREDNISONE (A-S Medication Solutions), PREDNISONE (A-S Medication Solutions), PREDNISONE (A-S Medication Solutions), PREDNISONE (A-S Medication Solutions), PREDNISONE (A-S Medication Solutions), PREDNISONE (A-S Medication Solutions), PREDNISONE (A-S Medication Solutions), PREDNISONE (A-S Medication Solutions), PREDNISONE (A-S Medication Solutions), PREDNISONE (A-S Medication Solutions), PREDNISONE (A-S Medication Solutions), PREDNISONE (A-S Medication Solutions), PREDNISONE (A-S Medication Solutions), PREDNISONE (A-S Medication Solutions), PREDNISONE (A-S Medication Solutions), PREDNISONE (A-S Medication Solutions), PREDNISONE (A-S Medication Solutions), PREDNISONE (A-S Medication Solutions), PREDNISONE (A-S Medication Solutions), PREDNISONE (A-S Medication Solutions), PREDNISONE (A-S Medication Solutions), PREDNISONE (ANI Pharmaceuticals), PREDNISONE (ANI Pharmaceuticals), PREDNISONE (ASCLEMED USA), PREDNISONE (ASCLEMED USA), PREDNISONE (Actavis Pharma), PREDNISONE (Advanced Rx Pharmacy of Tennessee), PREDNISONE (Advanced Rx Pharmacy of Tennessee), PREDNISONE (Advanced Rx Pharmacy of Tennessee), PREDNISONE (Advanced Rx of Tennessee), PREDNISONE (Advanced Rx of Tennessee), PREDNISONE (Advanced Rx of Tennessee), PREDNISONE (Advanced Rx of Tennessee), PREDNISONE (Advanced Rx of Tennessee), PREDNISONE (Advanced Rx of Tennessee), PREDNISONE (Advanced Rx of Tennessee), PREDNISONE (Advanced Rx of Tennessee), PREDNISONE (American Health Packaging), PREDNISONE (American Health Packaging), PREDNISONE (American Health Packaging), PREDNISONE (Amneal Pharmaceuticals NY LLC), PREDNISONE (Amneal Pharmaceuticals NY LLC), PREDNISONE (Aphena Pharma Solutions - Tennessee), PREDNISONE (Aphena Pharma Solutions - Tennessee), PREDNISONE (Aphena Pharma Solutions - Tennessee), PREDNISONE (Aphena Pharma Solutions - Tennessee), PREDNISONE (Asclemed USA), PREDNISONE (Asclemed USA), PREDNISONE (Atlantic Biologicals Corps), PREDNISONE (Aurobindo Pharma Limited), PREDNISONE (Aurobindo Pharma Limited), PREDNISONE (Bryant Ranch Prepack), PREDNISONE (Bryant Ranch Prepack), PREDNISONE (Bryant Ranch Prepack), PREDNISONE (Bryant Ranch Prepack), PREDNISONE (Bryant Ranch Prepack), PREDNISONE (Bryant Ranch Prepack), PREDNISONE (Bryant Ranch Prepack), PREDNISONE (Bryant Ranch Prepack), PREDNISONE (Bryant Ranch Prepack), PREDNISONE (Bryant Ranch Prepack), PREDNISONE (Bryant Ranch Prepack), PREDNISONE (Bryant Ranch Prepack), PREDNISONE (Bryant Ranch Prepack), PREDNISONE (Bryant Ranch Prepack), PREDNISONE (Bryant Ranch Prepack), PREDNISONE (Bryant Ranch Prepack), PREDNISONE (Bryant Ranch Prepack), PREDNISONE (Bryant Ranch Prepack), PREDNISONE (Bryant Ranch Prepack), PREDNISONE (Bryant Ranch Prepack), PREDNISONE (Bryant Ranch Prepack), PREDNISONE (Bryant Ranch Prepack), PREDNISONE (Bryant Ranch Prepack), PREDNISONE (Bryant Ranch Prepack), PREDNISONE (Bryant Ranch Prepack), PREDNISONE (Bryant Ranch Prepack), PREDNISONE (Cambridge Therapeutics Technologies), PREDNISONE (Cardinal Health 107), PREDNISONE (Cardinal Health 107), PREDNISONE (Cardinal Health 107), PREDNISONE (Chartwell RX), PREDNISONE (Chartwell RX), PREDNISONE (Chartwell RX), PREDNISONE (Coupler LLC), PREDNISONE (Coupler LLC), PREDNISONE (Coupler LLC), PREDNISONE (Coupler LLC), PREDNISONE (DIRECT RX), PREDNISONE (Direct_Rx), PREDNISONE (Direct_Rx), PREDNISONE (Direct_Rx), PREDNISONE (Direct_Rx), PREDNISONE (Direct_Rx), PREDNISONE (Endo USA), PREDNISONE (Golden State Medical Supply), PREDNISONE (Granulation Technology), PREDNISONE (Hikma Pharmaceuticals USA), PREDNISONE (Hikma Pharmaceuticals USA), PREDNISONE (Jubilant Cadista Pharmacuticals), PREDNISONE (Jubilant Cadista Pharmacuticals), PREDNISONE (Major Pharmaceuticals), PREDNISONE (Marlex Pharmaceuticals), PREDNISONE (Medsource Pharmaceuticals), PREDNISONE (Mylan Pharmaceuticals), PREDNISONE (NCS HealthCare of KY), PREDNISONE (NCS HealthCare of KY), PREDNISONE (NCS HealthCare of KY), PREDNISONE (Northwind Health Company), PREDNISONE (Northwind Health Company), PREDNISONE (Northwind Health Company), PREDNISONE (Northwind Health Company), PREDNISONE (Northwind Health Company), PREDNISONE (Northwind Health Company), PREDNISONE (Northwind Health Company), PREDNISONE (Northwind Health Company), PREDNISONE (Northwind Health Company), PREDNISONE (Northwind Health Company), PREDNISONE (Northwind Health Company), PREDNISONE (Northwind Health Company), PREDNISONE (Northwind Health Company), PREDNISONE (Northwind Health Company), PREDNISONE (Northwind Health Company), PREDNISONE (Northwind Health Company), PREDNISONE (Northwind Health Company), PREDNISONE (Northwind Health Company), PREDNISONE (NuCare Pharmaceuticals), PREDNISONE (NuCare Pharmaceuticals), PREDNISONE (NuCare Pharmaceuticals), PREDNISONE (NuCare Pharmaceuticals), PREDNISONE (NuCare Pharmaceuticals), PREDNISONE (NuCare Pharmaceuticals), PREDNISONE (NuCare Pharmaceuticals), PREDNISONE (NuCare Pharmaceuticals), PREDNISONE (NuCare Pharmaceuticals), PREDNISONE (NuCare Pharmaceuticals), PREDNISONE (NuCare Pharmaceuticals), PREDNISONE (NuCare Pharmaceuticals), PREDNISONE (NuCare Pharmaceuticals), PREDNISONE (NuCare Pharmaceuticals), PREDNISONE (NuCare Pharmaceuticals), PREDNISONE (NuCare Pharmaceuticals), PREDNISONE (NuCare Pharmaceuticals), PREDNISONE (NuCare Pharmaceuticals), PREDNISONE (NuCare Pharmaceuticals), PREDNISONE (PD-Rx Pharmaceuticals), PREDNISONE (PD-Rx Pharmaceuticals), PREDNISONE (PD-Rx Pharmaceuticals), PREDNISONE (PD-Rx Pharmaceuticals), PREDNISONE (PD-Rx Pharmaceuticals), PREDNISONE (PD-Rx Pharmaceuticals), PREDNISONE (PD-Rx Pharmaceuticals), PREDNISONE (PD-Rx Pharmaceuticals), PREDNISONE (PD-Rx Pharmaceuticals), PREDNISONE (PD-Rx Pharmaceuticals), PREDNISONE (PharmPak), PREDNISONE (Preferred Pharmaceuticals), PREDNISONE (Preferred Pharmaceuticals), PREDNISONE (Preferred Pharmaceuticals), PREDNISONE (Preferred Pharmaceuticals), PREDNISONE (Preferred Pharmaceuticals), PREDNISONE (Preferred Pharmaceuticals), PREDNISONE (Preferred Pharmaceuticals), PREDNISONE (Preferred Pharmaceuticals), PREDNISONE (Proficient Rx LP), PREDNISONE (Proficient Rx LP), PREDNISONE (Proficient Rx LP), PREDNISONE (Proficient Rx LP), PREDNISONE (Proficient Rx LP), PREDNISONE (Proficient Rx LP), PREDNISONE (Proficient Rx LP), PREDNISONE (Proficient Rx LP), PREDNISONE (Proficient Rx LP), PREDNISONE (Proficient Rx LP), PREDNISONE (Proficient Rx LP), PREDNISONE (Proficient Rx LP), PREDNISONE (Proficient Rx LP), PREDNISONE (Proficient Rx LP), PREDNISONE (Proficient Rx LP), PREDNISONE (Proficient Rx LP), PREDNISONE (Proficient Rx LP), PREDNISONE (Proficient Rx LP), PREDNISONE (QPharma), PREDNISONE (QPharma), PREDNISONE (QPharma), PREDNISONE (QPharma), PREDNISONE (QPharma), PREDNISONE (QPharma), PREDNISONE (QPharma), PREDNISONE (QPharma), PREDNISONE (QPharma), PREDNISONE (REMEDYREPACK), PREDNISONE (REMEDYREPACK), PREDNISONE (REMEDYREPACK), PREDNISONE (REMEDYREPACK), PREDNISONE (REMEDYREPACK), PREDNISONE (REMEDYREPACK), PREDNISONE (REMEDYREPACK), PREDNISONE (REMEDYREPACK), PREDNISONE (REMEDYREPACK), PREDNISONE (REMEDYREPACK), PREDNISONE (REMEDYREPACK), PREDNISONE (REMEDYREPACK), PREDNISONE (REMEDYREPACK), PREDNISONE (REMEDYREPACK), PREDNISONE (REMEDYREPACK), PREDNISONE (Redpharm Drug), PREDNISONE (Redpharm Drug), PREDNISONE (ST. MARY'S MEDICAL PARK PHARMACY), PREDNISONE (ST. MARY'S MEDICAL PARK PHARMACY), PREDNISONE (ST. MARY'S MEDICAL PARK PHARMACY), PREDNISONE (ST. MARY'S MEDICAL PARK PHARMACY), PREDNISONE (Sportpharm LLC), PREDNISONE (Sportpharm), PREDNISONE (St. Mary's Medical Park Pharmacy), PREDNISONE (St. Mary's Medical Park Pharmacy), PREDNISONE (Strides Pharma Science Limited), PREDNISONE (Strides Pharma Science Limited), PREDNISONE (Strides Pharma Science Limited), PREDNISONE D/P (Direct_Rx), PREDNISONE D/P (Direct_Rx), PREDNISONE DELAYED RELEASE (Dr. Reddys Laboratories), PREDNISONE DELAYED RELEASE (INA Pharmaceutics), PREDNISONE TABLETS, USP, 10 MG (Bryant Ranch Prepack), PREDNISONE TABLETS, USP, 10 MG (Bryant Ranch Prepack), PREDNISONE TABLETS, USP, 10 MG (Bryant Ranch Prepack), PREDNISONE TABLETS, USP, 10 MG (Bryant Ranch Prepack), PREDNISONE TABLETS, USP, 10 MG (Bryant Ranch Prepack), PREDNISONE TABLETS, USP, 10 MG (PD-Rx Pharmaceuticals), PREDNISONE TABLETS, USP, 10 MG (PD-Rx Pharmaceuticals), PREDNISONE TABLETS, USP, 20 MG (Bryant Ranch Prepack), PREDNISONE TABLETS, USP, 20 MG (Bryant Ranch Prepack), PREDNISONE TABLETS, USP, 20 MG (Bryant Ranch Prepack), PREDNISONE TABLETS, USP, 20 MG (Bryant Ranch Prepack), PREDNISONE TABLETS, USP, 20 MG (Bryant Ranch Prepack), PREDNISONE TABLETS, USP, 20 MG (Bryant Ranch Prepack), PREDNISONE TABLETS, USP, 20 MG (PD-Rx Pharmaceuticals), PREDNISONE TABLETS, USP, 20 MG (PD-Rx Pharmaceuticals), PREDNISONE TABLETS, USP, 20 MG (PD-Rx Pharmaceuticals), PREDNISONE TABLETS, USP, 5 MG (Bryant Ranch Prepack), PREDNISONE TABLETS, USP, 5 MG (Bryant Ranch Prepack), PREDNISONE TABLETS, USP, 5 MG (Bryant Ranch Prepack), PREDNISONE TABLETS, USP, 5 MG (Bryant Ranch Prepack), PREDNISONE TABLETS, USP, 5 MG (PD-Rx Pharmaceuticals), PREDNISONE TABLETS, USP, 5 MG (PD-Rx Pharmaceuticals)

Classification
- Anatomical Therapeutic Chemical (ATC) classification > A ALIMENTARY TRACT AND METABOLISM > A07 ANTIDIARRHEALS, INTESTINAL ANTIINFLAMMATORY/ANTIINFECTIVE AGENTS > A07E INTESTINAL ANTIINFLAMMATORY AGENTS > A07EA Corticosteroids acting locally > A07EA03 Prednisone
- Anatomical Therapeutic Chemical (ATC) classification > H SYSTEMIC HORMONAL PREPARATIONS, EXCL. SEX HORMONES AND INSULINS > H02 CORTICOSTEROIDS FOR SYSTEMIC USE > H02A CORTICOSTEROIDS FOR SYSTEMIC USE, PLAIN > H02AB Glucocorticoids > H02AB07 Prednisone
- USP drug classification > Hormonal Agents, Stimulant/Replacement/Modifying (Adrenal) > Prednisone
- USP drug classification > Inflammatory Bowel Disease Agents > Glucocorticoids > Prednisone
- Drug groups > Anti-inflammatory > DG01955  Corticosteroid > DG02068  Glucocorticoid > DG00094  Prednisone
- Drug classes > Anti-inflammatory > DG01955  Corticosteroid
- Target-based classification of drugs > Nuclear receptors > Estrogen like receptors > 3-Ketosteroid receptor > NR3C1 (GR)

Comment
- ATC code: A07EA03 H02AB07
- Chemical structure group: DG00094
- Product (DG00094): D00473<US>

Cross-references
- PubChem: 7847539
- LigandBox: D00473
